S-adenosyl-L-methionine biosynthesis in Psychrobacter cryohalolentis (strain ATCC BAA-1226 / DSM 17306 / VKM B-2378 / K5)

Class: Amino-acid biosynthesis

Sub-pathway: S-adenosyl-L-methionine from L-methionine
Step 1 of 1: S-adenosylmethionine synthase, gene metK (Pcryo_0850), UniProt Q1QCH2, EC 2.5.1.6
  L-methionine + ATP + H2O = S-adenosyl-L-methionine + phosphate + diphosphate [RHEA:21080]
  Cofactors: Mg(2+), K(+)
  Location: Cytoplasm
  Evidence for the pathway: by sequence model
